Organism: Actinobacillus succinogenes (strain ATCC 55618 / DSM 22257 / CCUG 43843 / 130Z)

Sub-pathway: protein N(6)-(lipoyl)lysine from octanoyl-[acyl-carrier-protein]
Step 1 of 2: Octanoyltransferase, gene lipB (Asuc_0702), UniProt A6VM78, EC 2.3.1.181
  octanoyl-[ACP] + L-lysyl-[protein] = N(6)-octanoyl-L-lysyl-[protein] + holo-[ACP] + H(+) [RHEA:17665]
  Location: Cytoplasm
  Function: Catalyzes the transfer of endogenously produced octanoic acid from octanoyl-acyl-carrier-protein onto the lipoyl domains of lipoate-dependent enzymes. Lipoyl-ACP can also act as a substrate although octanoyl-ACP is likely to be the physiological substrate.
  Evidence for the pathway: by sequence model
Step 2 of 2: Lipoyl synthase, gene lipA (Asuc_0703), UniProt A6VM79, EC 2.8.1.8
  [[Fe-S] cluster scaffold protein carrying a second [4Fe-4S](2+) cluster] + N(6)-octanoyl-L-lysyl-[protein] + 2 oxidized [2Fe-2S]-[ferredoxin] + 2 S-adenosyl-L-methionine + 4 H(+) = [[Fe-S] cluster scaffold protein] + N(6)-[(R)-dihydrolipoyl]-L-lysyl-[protein] + 4 Fe(3+) + 2 hydrogen sulfide + 2 5'-deoxyadenosine + 2 L-methionine + 2 reduced [2Fe-2S]-[ferredoxin] [RHEA:16585]
  Cofactors: [4Fe-4S] cluster
  Location: Cytoplasm
  Function: Catalyzes the radical-mediated insertion of two sulfur atoms into the C-6 and C-8 positions of the octanoyl moiety bound to the lipoyl domains of lipoate-dependent enzymes, thereby converting the octanoylated domains into lipoylated derivatives.
  Evidence for the pathway: by sequence model

Pathway: protein lipoylation via endogenous pathway (protein modification) in Actinobacillus succinogenes (strain ATCC 55618 / DSM 22257 / CCUG 43843 / 130Z).
